Organism: Shewanella pealeana (strain ATCC 700345 / ANG-SQ1)

Sub-pathway: D-alanine from L-alanine
Step 1 of 1: Alanine racemase, gene alr (Spea_3580), UniProt A8H8K6, EC 5.1.1.1
  L-alanine = D-alanine [RHEA:20249]
  Cofactors: pyridoxal 5'-phosphate
  Evidence for the pathway: by sequence model

Pathway: D-alanine biosynthesis (amino-acid biosynthesis) in Shewanella pealeana (strain ATCC 700345 / ANG-SQ1).
